Glycine, serine and threonine metabolism in Yarrowia lipolytica
Subsystem of iYali, a genome-scale metabolic model of Yarrowia lipolytica. It holds 9 reactions and 7 genes.

reaction | equation | compartment | EC | gene rule | PMID
y000548: homoserine kinase | ATP + L-homoserine → ADP + H+ + O-phospho-L-homoserine | cytoplasm | 2.7.1.39 | YALI0F13453g | 8973190
y000675: L-allo-threonine aldolase | L-allothreonine → acetaldehyde + L-glycine | cytoplasm | 4.1.2.48 | YALI0A21417g | 9151955
y300066: L-Serine:glyoxylate aminotransferase | glyoxylate + L-serine ⇌ hydroxypyruvate + L-glycine | cytoplasm | 2.6.1.45 | YALI0E16643g | -
y300065: L-Serine:pyruvate aminotransferase | L-serine + pyruvate ⇌ hydroxypyruvate + L-alanine | cytoplasm | 2.6.1.51 | YALI0E16643g | -
y000891: phosphoglycerate dehydrogenase | 3-phosphoglycerate + NAD → 3-phospho-hydroxypyruvate + H+ + NADH | cytoplasm | 1.1.1.399, 1.1.1.95 | YALI0F09966g | 12525494
y000917: phosphoserine phosphatase (L-serine) | 3-phospho-serine + H2O → L-serine + phosphate | cytoplasm | 3.1.3.3 | YALI0B20438g | 1326413
y000309: cystathionine beta-synthase | L-homocysteine + L-serine → H2O + L-cystathionine | cytoplasm | 4.2.1.22 | YALI0E09108g | 10766767
y300067: serine racemase | L-serine ⇌ D-serine | cytoplasm | 5.1.1.18 | YALI0B19360g | -
y001040: threonine aldolase | L-threonine → acetaldehyde + L-glycine | cytoplasm | 4.1.2.48 | YALI0A21417g | 9151955